uric acid transporter
KEGG ortholog K24206
Symbol: uacT

Functional classification
KEGG Orthology (KO) > Brite Hierarchies > Protein families: signaling and cellular processes > Transporters
Transporters > Other transporters > Electrochemical potential-driven transporters

Genes in model organisms
Escherichia coli K-12 MG1655: uacT
Pseudomonas aeruginosa PAO1: PA1507, PA2938

Cross-references
COG: COG2233
GO: 0015143
TC: 2.A.40.3.3

References
Papakostas K and Frillingos S. Substrate selectivity of YgfU, a uric acid transporter from Escherichia coli. J Biol Chem 287:15684-95 (2012) doi:10.1074/jbc.M112.355818
